MNXR196647: reaction in the MetaNetX namespace

Reaction: S-adenosyl-L-homocysteine + dehydrophos + H(+) = S-adenosyl-L-methionine + demethyldehydrophos
Mass and charge balanced.
EC numbers: 2.1.1.M5

The same reaction in each source database:
- MetaCyc RXN-12013: S-adenosyl-L-methionine + demethyldehydrophos => dehydrophos + S-adenosyl-L-homocysteine + H+
